GTP + ATP = pppGp(2'-5')A + diphosphate
Rhea reaction RHEA:23748

Left side:
- GTP [GTP(4−)]: CHEBI:37565; formula C10H12N5O14P3, charge -4; SMILES Nc1nc2c(ncn2[C@@H]2O[C@H](COP(=O)([O-])OP(=O)([O-])OP(=O)([O-])[O-])[C@@H](O)[C@H]2O)c(=O)[nH]1
- ATP [ATP(4−)]: CHEBI:30616; formula C10H12N5O13P3, charge -4; SMILES Nc1ncnc2c1ncn2[C@@H]1O[C@H](COP(=O)([O-])OP(=O)([O-])OP(=O)([O-])[O-])[C@@H](O)[C@H]1O
Right side:
- pppGp(2'-5')A [pppGp(2'→5')A(5−)]: CHEBI:78318; formula C20H23N10O20P4, charge -5; SMILES Nc1nc2c(ncn2[C@@H]2O[C@H](COP(=O)([O-])OP(=O)([O-])OP(=O)([O-])[O-])[C@@H](O)[C@H]2OP(=O)([O-])OC[C@H]2O[C@@H](n3cnc4c(N)ncnc43)[C@H](O)[C@@H]2O)c(=O)[nH]1
- diphosphate [diphosphate(3−)]: CHEBI:33019; formula HO7P2, charge -3; SMILES O=P([O-])([O-])OP(=O)([O-])O
Reaction SMILES (left to right): NC1=NC2=C(N=CN2[C@@H]2O[C@H](COP(=O)([O-])OP(=O)([O-])OP(=O)([O-])[O-])[C@@H](O)[C@H]2O)C(=O)N1.NC1=NC=NC2=C1N=CN2[C@@H]1O[C@H](COP(=O)([O-])OP(=O)([O-])OP(=O)([O-])[O-])[C@@H](O)[C@H]1O>>NC1=NC2=C(/N=C\N2[C@@H]2O[C@H](COP(=O)([O-])OP(=O)([O-])OP(=O)([O-])[O-])[C@@H](O)[C@H]2OP(=O)([O-])OC[C@H]2O[C@@H](N3/C=N\C4=C(N)N=CN=C43)[C@H](O)[C@@H]2O)C(=O)N1.O=P([O-])([O-])OP(=O)([O-])O
Status: approved, chemically balanced.
Cross-references: MetaCyc RXN-15539
Comment: RHEA:23748 part of RHEA:42064

Enzymes curated in Swiss-Prot (18 proteins, 18 organisms):
- Aethina tumida (Small hive beetle): cGLR, Cyclic GMP-AMP synthase-like receptor (P0DXB8; physiological direction left-to-right; experimental; PMID:37379839)
- Asbolus verrucosus (Blue death-feigning beetle): cGLR, Cyclic GMP-AMP synthase-like receptor (A0A482WD11; physiological direction left-to-right; experimental; PMID:37379839)
- Ctenocephalides felis (Cat flea): cGLR, Cyclic GMP-AMP synthase-like receptor (P0DXB5; physiological direction left-to-right; experimental; PMID:37379839)
- Drosophila melanogaster (Fruit fly): cGlr2, Cyclic GMP-AMP synthase-like receptor 2 (A8DYP7; physiological direction left-to-right; experimental; PMID:34261128)
- Exaiptasia diaphana (Tropical sea anemone) (Aiptasia pulchella): cGLR, Cyclic GMP-AMP synthase-like receptor (A0A913XCT1; physiological direction left-to-right; experimental; PMID:37379839)
- Frankliniella occidentalis (Western flower thrips) (Euthrips occidentalis): cGLR, Cyclic GMP-AMP synthase-like receptor (A0A6J1SUS3; physiological direction left-to-right; experimental; PMID:37379839)
- Homo sapiens (Human): CGAS, Cyclic GMP-AMP synthase (Q8N884; physiological direction left-to-right; experimental; PMID:23258413, PMID:23707061, PMID:23722159, PMID:25131990, PMID:28934246, PMID:29976794, PMID:30799039, PMID:31142647, PMID:32814054, PMID:33542149, PMID:37802025)
- Hydra vulgaris (Hydra) (Hydra attenuata): cGLR, Cyclic GMP-AMP synthase-like receptor (A0A8B6XWW9; physiological direction left-to-right; experimental; PMID:37379839)
- Microplitis demolitor (Parasitoid wasp): cGLR, Cyclic GMP-AMP synthase-like receptor (P0DXB6; physiological direction left-to-right; experimental; PMID:37379839)
- Mus musculus (Mouse): Cgas, Cyclic GMP-AMP synthase (Q8C6L5; physiological direction left-to-right; experimental; PMID:23647843, PMID:28963528, PMID:29976794, PMID:30007416, PMID:32814054, PMID:23258413)
- Nematostella vectensis (Starlet sea anemone): v1g211400, Cyclic GMP-AMP synthase (A7SFB5; physiological direction left-to-right; experimental; PMID:26300263)
- Nicrophorus vespilloides (Boreal carrion beetle): cGLR, Cyclic GMP-AMP synthase-like receptor (P0DXB7; physiological direction left-to-right; experimental; PMID:37379839)
- Pocillopora damicornis (Cauliflower coral) (Millepora damicornis): cGLR, Cyclic GMP-AMP synthase-like receptor (A0A3M6TIF0; physiological direction left-to-right; experimental; PMID:37379839)
- Stylophora pistillata (Smooth cauliflower coral): cGLR2, Cyclic GMP-AMP synthase-like receptor 2 (A0A2B4RNI3; physiological direction left-to-right; experimental; PMID:37379839)
- Tribolium castaneum (Red flour beetle): TcasGA2_TC003965, Cyclic GMP-AMP synthase-like receptor (D6WI29; physiological direction left-to-right; experimental; PMID:34261127)
- Trichogramma pretiosum (Parasitoid wasp): cGLR, Cyclic GMP-AMP synthase-like receptor (P0DXB4; physiological direction left-to-right; experimental; PMID:37379839)
- Bos taurus (Bovine): CGAS, Cyclic GMP-AMP synthase (E1BGN7; physiological direction left-to-right; by similarity)
- Sus scrofa (Pig): CGAS, Cyclic GMP-AMP synthase (I3LM39; physiological direction left-to-right; curator inference; PMID:23722159)

Literature: PMID:23722158, PMID:23258413
